PKC-MAPK Signalling Pathways in the Development of Hyperglycemia-Induced Cardiovascular Complications
The Role of PKC-MAPK Signalling Pathways in the Development of Hyperglycemia-Induced Cardiovascular Complications. Fatin Farhana Jubaidi, et al. Int J Mol Sci. 2022 Aug;23(15):8582. PMC9369123, F2

Mechanism of DAG–PKC activation. Hyperglycaemia induces mainly the de novo pathway of DAG synthesis from glucose to glycerol 3-phosphate with subsequent PKC activation. ROS, reactive oxygen species; DAG, diacylglycerol; DHAP, dihydroxyacetone phosphate; FDP, fructose 1,6-diphosphate; F6P, fructose 6-phosphate; GAP, glyceraldehyde 3-phosphate; G3P, glycerol 3-phosphate; G6P, glucose 6-phosphate; lysoPA, lysophosphatidic acid; PA, phosphatidic acid; PKC, protein kinase C; MAPK, mitogen-activated protein kinase. Arrows represent the subsequent event/product in the pathway; red arrow represents increased production.
